Regulated entity: HDAC7
Type: protein
Organism: Homo sapiens
Identifier: Q8WUI4
Protein name: Histone deacetylase 7

Curated causal relations that act on it:
BCORL1 (BCL-6 corepressor-like protein 1) up-regulates the activity of HDAC7 by binding.
  Evidence (PMID 17379597; Homo sapiens, HeLa cell): BCoR-L1 interacts with Class II HDACs, HDAC4, HDAC5, and HDAC7, suggesting that they are involved in its function as transcriptional corepressor.

PPP2CA (Serine/threonine-protein phosphatase 2A catalytic subunit alpha isoform) up-regulates the activity of HDAC7 by dephosphorylation at Ser358 (WPLSRTRsEPLPPSA), Ser155 (FPLRKTVsEPNLKLR), Ser181 (NPLLRKEsAPPSLRR), Ser486 (RPLSRAQsSPAAPAS).
  Evidence (PMID 18339811; Homo sapiens): Phosphorylation of conserved serine residues triggers association with 14-3-3 proteins and cytoplasmic relocalization of class IIa HDACs, which leads to the derepression of their target genes.  Here we identify PP2A as a phosphatase responsible for dephosphorylating the 14-3-3 binding sites in class IIa HDACs. we demonstrate that PP2A constitutively dephosphorylates the class IIa member HDAC7 to control its biological functions as a regulator of T cell apoptosis and endothelial cell functions.

PPP2CB (Serine/threonine-protein phosphatase 2A catalytic subunit beta isoform) up-regulates the activity of HDAC7 by dephosphorylation at Ser155 (FPLRKTVsEPNLKLR), Ser181 (NPLLRKEsAPPSLRR), Ser358 (WPLSRTRsEPLPPSA), Ser486 (RPLSRAQsSPAAPAS).
  Evidence (PMID 18339811; Homo sapiens): Phosphorylation of conserved serine residues triggers association with 14-3-3 proteins and cytoplasmic relocalization of class IIa HDACs, which leads to the derepression of their target genes.  Here we identify PP2A as a phosphatase responsible for dephosphorylating the 14-3-3 binding sites in class IIa HDACs.

PRKD2 (Serine/threonine-protein kinase D2) up-regulates the activity of HDAC7 by phosphorylation at Ser358 (WPLSRTRsEPLPPSA), Ser155 (FPLRKTVsEPNLKLR).
  Evidence (PMID 18692497; Conserved Phosphorylated residue Ser259 and Ser498 refer to HDAC5 sequence. Phospho-residues in HDAC7 were derived by aligning HDAC5 and HDAC7): Histone deacetylase (HDAC) 5 and 7, two members of the class II of classical HDAC [62], are in vivo substrates of PKD3 and PKD [63]. In response to a variety of signals, including phorbol esters, T cell receptor engagement, vascular endothelial growth factor and angiotensin stimulation, the activity of HDAC5 and 7 are regulated by a mechanism that involves PKD3 and PKD-mediated phosphorylation of the highly conserved Ser259 and Ser498 residues that are located in N-terminus of class II HDACs [63–67].

PRKD3 (Serine/threonine-protein kinase D3) up-regulates the activity of HDAC7 by phosphorylation at Ser358 (WPLSRTRsEPLPPSA), Ser155 (FPLRKTVsEPNLKLR).
  Evidence (PMID 18692497; Conserved Phosphorylated residue Ser259 and Ser498 refer to HDAC5 sequence. Phospho-residues in HDAC7 were derived by aligning HDAC5 and HDAC7): Histone deacetylase (HDAC) 5 and 7, two members of the class II of classical HDAC [62], are in vivo substrates of PKD3 and PKD [63]. In response to a variety of signals, including phorbol esters, T cell receptor engagement, vascular endothelial growth factor and angiotensin stimulation, the activity of HDAC5 and 7 are regulated by a mechanism that involves PKD3 and PKD-mediated phosphorylation of the highly conserved Ser259 and Ser498 residues that are located in N-terminus of class II HDACs [63–67].

6-(1,3-dioxo-2-benzo[de]isoquinolinyl)-N-hydroxyhexanamide (chemical) down-regulates the activity of HDAC7 by chemical inhibition.
  Evidence (PMID 20139990; in vitro): Collaboratively, we synthesized and assembled a panel of structurally-diverse small-molecule HDACi 1, 2, 7-20 that comprise most of the relevant literature-reported tool compounds and pharmaceutically developed clinical candidates (Supplementary Fig 3). We next conducted a high-throughput, precise profiling of HDACi potency against all Class I and II enzymes, in a miniaturized dose-ranging format (Supplementary Table 1).

N-[4-[(hydroxyamino)-oxomethyl]phenyl]carbamic acid [6-(diethylaminomethyl)-2-naphthalenyl]methyl ester (chemical) down-regulates the activity of HDAC7 by chemical inhibition.
  Evidence (PMID 20139990; in vitro): Collaboratively, we synthesized and assembled a panel of structurally-diverse small-molecule HDACi 1, 2, 7-20 that comprise most of the relevant literature-reported tool compounds and pharmaceutically developed clinical candidates (Supplementary Fig 3). We next conducted a high-throughput, precise profiling of HDACi potency against all Class I and II enzymes, in a miniaturized dose-ranging format (Supplementary Table 1).
  Evidence (PMID 17868033; in vitro): Our findings suggest that hydroxamic acid-derived compounds such as TSA, NVP-LAQ824, panobinostat, ITF2357, vorinostat and belinostat act as potent pan-HDAC isoform inhibitors. A notable observation was the similarity between belinostat and vorinostat in the biochemical isoform assays; both compounds exhibit similar EC50 values in all but the HDAC8 assay.

N-hydroxy-3-[4-[[2-hydroxyethyl-[2-(1H-indol-3-yl)ethyl]amino]methyl]phenyl]-2-propenamide (chemical) down-regulates the activity of HDAC7 by chemical inhibition.
  Evidence (PMID 17868033; in vitro): Our findings suggest that hydroxamic acid-derived compounds such as TSA, NVP-LAQ824, panobinostat, ITF2357, vorinostat and belinostat act as potent pan-HDAC isoform inhibitors. A notable observation was the similarity between belinostat and vorinostat in the biochemical isoform assays; both compounds exhibit similar EC50 values in all but the HDAC8 assay.
  Evidence (PMID 20139990; in vitro): Collaboratively, we synthesized and assembled a panel of structurally-diverse small-molecule HDACi 1, 2, 7-20 that comprise most of the relevant literature-reported tool compounds and pharmaceutically developed clinical candidates (Supplementary Fig 3). We next conducted a high-throughput, precise profiling of HDACi potency against all Class I and II enzymes, in a miniaturized dose-ranging format (Supplementary Table 1).

belinostat (chemical) down-regulates the activity of HDAC7 by chemical inhibition.
  Evidence (PMID 17868033; in vitro): Our findings suggest that hydroxamic acid-derived compounds such as TSA, NVP-LAQ824, panobinostat, ITF2357, vorinostat and belinostat act as potent pan-HDAC isoform inhibitors. A notable observation was the similarity between belinostat and vorinostat in the biochemical isoform assays; both compounds exhibit similar EC50 values in all but the HDAC8 assay.
  Evidence (PMID 20139990; in vitro): Collaboratively, we synthesized and assembled a panel of structurally-diverse small-molecule HDACi 1, 2, 7-20 that comprise most of the relevant literature-reported tool compounds and pharmaceutically developed clinical candidates (Supplementary Fig 3). We next conducted a high-throughput, precise profiling of HDACi potency against all Class I and II enzymes, in a miniaturized dose-ranging format (Supplementary Table 1).

panobinostat (chemical) down-regulates the activity of HDAC7 by chemical inhibition.
  Evidence (PMID 17868033; in vitro): Our findings suggest that hydroxamic acid-derived compounds such as TSA, NVP-LAQ824, panobinostat, ITF2357, vorinostat and belinostat act as potent pan-HDAC isoform inhibitors. A notable observation was the similarity between belinostat and vorinostat in the biochemical isoform assays; both compounds exhibit similar EC50 values in all but the HDAC8 assay.

romidepsin (chemical) down-regulates the activity of HDAC7 by chemical inhibition.
  Evidence (PMID 20139990; in vitro): Collaboratively, we synthesized and assembled a panel of structurally-diverse small-molecule HDACi 1, 2, 7-20 that comprise most of the relevant literature-reported tool compounds and pharmaceutically developed clinical candidates (Supplementary Fig 3). We next conducted a high-throughput, precise profiling of HDACi potency against all Class I and II enzymes, in a miniaturized dose-ranging format (Supplementary Table 1).

trichostatin A (chemical) down-regulates the activity of HDAC7 by chemical inhibition.
  Evidence (PMID 20139990; in vitro): Collaboratively, we synthesized and assembled a panel of structurally-diverse small-molecule HDACi 1, 2, 7-20 that comprise most of the relevant literature-reported tool compounds and pharmaceutically developed clinical candidates (Supplementary Fig 3). We next conducted a high-throughput, precise profiling of HDACi potency against all Class I and II enzymes, in a miniaturized dose-ranging format (Supplementary Table 1).
  Evidence (PMID 17868033; in vitro): Our findings suggest that hydroxamic acid-derived compounds such as TSA, NVP-LAQ824, panobinostat, ITF2357, vorinostat and belinostat act as potent pan-HDAC isoform inhibitors. A notable observation was the similarity between belinostat and vorinostat in the biochemical isoform assays; both compounds exhibit similar EC50 values in all but the HDAC8 assay.

vorinostat (chemical) down-regulates the activity of HDAC7 by chemical inhibition.
  Evidence (PMID 17868033; in vitro): Our findings suggest that hydroxamic acid-derived compounds such as TSA, NVP-LAQ824, panobinostat, ITF2357, vorinostat and belinostat act as potent pan-HDAC isoform inhibitors. A notable observation was the similarity between belinostat and vorinostat in the biochemical isoform assays; both compounds exhibit similar EC50 values in all but the HDAC8 assay.

AMPK (complex: PRKAB2, PRKAG1, PRKAA2, PRKAA1, PRKAG3, PRKAG2, PRKAB1) down-regulates HDAC7 by phosphorylation at Ser358 (WPLSRTRsEPLPPSA), Ser155 (FPLRKTVsEPNLKLR).
  Evidence (PMID 21892142; Homo sapiens): Another recently described set of transcriptional regulators targeted by ampk and its related family members across a range of eukaryotes are the class iia family of histone deacetylases (hdacs).

MAP3K7 (Mitogen-activated protein kinase kinase kinase 7) down-regulates HDAC7 by phosphorylation at Ser155 (FPLRKTVsEPNLKLR).
  Evidence (PMID 16980613; Homo sapiens): We further show that emk and c-tak1 phosphorylate class iia hdacs on one of their multiple 14-3-3 binding sites and alter their subcellular localization and repressive function

MARK2 (Serine/threonine-protein kinase MARK2) down-regulates HDAC7 by phosphorylation at Ser155 (FPLRKTVsEPNLKLR).
  Evidence (PMID 16980613; Homo sapiens): We further show that emk and c-tak1 phosphorylate class iia hdacs on one of their multiple 14-3-3 binding sites and alter their subcellular localization and repressive function

PRKAA1 (5'-AMP-activated protein kinase catalytic subunit alpha-1) down-regulates HDAC7 by phosphorylation at Ser155 (FPLRKTVsEPNLKLR), Ser358 (WPLSRTRsEPLPPSA); acting in AMPK.
  Evidence (PMID 21892142; Homo sapiens): Another recently described set of transcriptional regulators targeted by ampk and its related family members across a range of eukaryotes are the class iia family of histone deacetylases (hdacs).

PRKD1 (Serine/threonine-protein kinase D1) down-regulates HDAC7 by phosphorylation at Ser358 (WPLSRTRsEPLPPSA), Ser486 (RPLSRAQsSPAAPAS), Ser155 (FPLRKTVsEPNLKLR).
  Evidence (PMID 15623513; Homo sapiens, T-lymphocyte): Protein kinase d1 (pkd1) was activated after tcr engagement, interacted with hdac7, and phosphorylated three serines (ser155, ser318, and ser448) at its n terminus, leading to its export from the nucleus.
  Evidence (PMID 18617643; Homo sapiens): We show for the first time that vegf stimulated phosphorylation of hdac7 at the sites of ser178, ser344, and ser479we found that phospholipase cgamma/protein kinase c/protein kinase d1 (pkd1)-dependent signal pathway mediated hdac7 phosphorylation and cytoplasmic accumulation by vegf.
  Evidence (PMID 18509061; Homo sapiens): We show for the first time that vegf stimulated phosphorylation of hdac7 at the sites of ser178, ser344, and ser479we found that phospholipase cgamma/protein kinase c/protein kinase d1 (pkd1)-dependent signal pathway mediated hdac7 phosphorylation and cytoplasmic accumulation by vegf.

PRKD1 (Serine/threonine-protein kinase D1) acts, with unknown effect, on HDAC7 by phosphorylation at Ser181 (NPLLRKEsAPPSLRR), Ser486 (RPLSRAQsSPAAPAS), Ser155 (FPLRKTVsEPNLKLR), Ser358 (WPLSRTRsEPLPPSA).
  Evidence (PMID 15738054; in vitro): We demonstrate that protein kinase D (PKD; also known as PKCmi), which is activated upon engagement of the TCR, stimulates HDAC7 nuclear export by direct phosphorylation on four serine residues. Conversely, selective PKD inhibition blocks TCR-induced HDAC7 nuclear export and Nur77 expression. In addition, an HDAC7 mutant specifically deficient in phosphorylation by PKD blocks TCR-mediated apoptosis.   PKD1 phosphorylates S155, S181, S321, and S449 of HDAC7 in vitro.